Bialaphos <=> L-Phosphinothricin
KEGG reaction R11481

Equation
Bialaphos <=> L-Phosphinothricin

Compounds
* L-Phosphinothricin (C04650, C5H12NO4P)
* Bialaphos (C06457, C11H22N3O6P)

Substrate-product pairs
* L-Phosphinothricin / Bialaphos (RC00141)

Pathways
* Phosphonate and phosphinate metabolism (map00440)

Comment
* Hydrolyzed by some peptidases.
* incomplete reaction
